MUC16: pathway-derived functional interactions
Reactome functional interaction network. Organism: Homo sapiens.

- MUC16 is acted on by [catalysis] A4GNT, B3GNT2, B3GNT3, B3GNT4, B3GNT5, B3GNT6, B3GNT7, B3GNT8, B4GALT5, C1GALT1, C1GALT1C1, CHST4, GALNT1, GALNT10, GALNT11, GALNT12, GALNT13, GALNT14, GALNT15, GALNT2, GALNT3, GALNT4, GALNT5, GALNT6, GALNT7, GALNT8, GALNT9, GCNT1, GCNT3, GCNT4, ST3GAL1, ST3GAL2, ST3GAL3, ST3GAL4, ST6GAL1, ST6GALNAC2, ST6GALNAC4.
- MUC16 is functionally linked, without direction, to [same complex, shared input] CLEC10A.